Organism: Saccharolobus islandicus (strain M.16.4 / Kamchatka #3) (Sulfolobus islandicus)

Sub-pathway: S-adenosylmethioninamine from S-adenosyl-L-methionine
Step 1 of 1: S-adenosylmethionine decarboxylase proenzyme, gene speH (M164_1543), UniProt C4KHT0, EC 4.1.1.50
  S-adenosyl-L-methionine + H(+) = S-adenosyl 3-(methylsulfanyl)propylamine + CO2 [RHEA:15981]
  Cofactors: pyruvate
  Function: Catalyzes the decarboxylation of S-adenosylmethionine to S-adenosylmethioninamine (dcAdoMet), the propylamine donor required for the synthesis of the polyamines spermine and spermidine from the diamine putrescine.
  Evidence for the pathway: by sequence model

Pathway: S-adenosylmethioninamine biosynthesis (amine and polyamine biosynthesis) in Saccharolobus islandicus (strain M.16.4 / Kamchatka #3) (Sulfolobus islandicus).
